5-epiaristolochene 1,3-dihydroxylase
EC 1.14.14.149
Class: Oxidoreductases > Acting on paired donors, with incorporation or reduction of molecular oxygen > With reduced flavin or flavoprotein as one donor, and incorporation of one atom of oxygen into the other donor
Systematic name: 5-epiaristolochene,[reduced NADPH---hemoprotein reductase]:oxygen oxidoreductase (1- and 3-hydroxylating)
Also called: 5-epi-aristolochene 1,3-dihydroxylase; EAH; CYP71D20

Reaction
- 5-epiaristolochene + 2 [reduced NADPH---hemoprotein reductase] + 2 O2 = capsidiol + 2 [oxidized NADPH---hemoprotein reductase] + 2 H2O

Reactions in KEGG
- 5-Epiaristolochene + 2 [Reduced NADPH---hemoprotein reductase] + 2 Oxygen <=> Capsidiol + 2 [Oxidized NADPH---hemoprotein reductase] + 2 H2O (R09573)

Substrates
- 5-epiaristolochene; [reduced NADPH---hemoprotein reductase]; O2

Products
- capsidiol; [oxidized NADPH---hemoprotein reductase]; H2O

Pathways
- Sesquiterpenoid and triterpenoid biosynthesis (map00909)

Comment
- A cytochrome P-450 (heme-thiolate) protein. Kinetic studies suggest that 1beta-hydroxyepiaristolochene is mainly formed first followed by hydroxylation at C-3. However the reverse order via 3alpha-hydroxyepiaristolochene does occur.

Orthologs
- 5-epiaristolochene 1,3-dihydroxylase (EAH, CYP71D20, K15805)

History
- EC 1.14.14.149 created 2011 as EC 1.14.13.119, transferred 2018 to EC 1.14.14.149

References
- Ralston L et al. Cloning, heterologous expression, and functional characterization of 5-epi-aristolochene-1,3-dihydroxylase from tobacco (Nicotiana tabacum). Arch Biochem Biophys 393:222-35 (2001) PMID:11556809
- Takahashi S et al. Kinetic and molecular analysis of 5-epiaristolochene 1,3-dihydroxylase, a cytochrome P450 enzyme catalyzing successive hydroxylations of sesquiterpenes. J Biol Chem 280:3686-96 (2005) PMID:15522862
